Text mining of the figure suggests these Homo sapiens genes: ATM, DHODH, UMPS, ODC1, SLC25A21, SLC25A1

Caption: The de novo pyrimidine biosynthesis pathway. Enzymes in de no pathway are italicized and colored with light orange. Enzymes: CPS II, carbamoyl phosphate synthetase II; ATCase, aspartate transcarbamoylase; DHO, dihydroorotase; DHODH, dihydroorotate dehydrogenase; OPRT, orotate phosphoribosyl transferase; ODC, orotidine 5’-monophosphate decarboxylase.
Paper: Novel Highlight in Malarial Drug Discovery: Aspartate Transcarbamoylase. Chao Wang, et al. Front Cell Infect Microbiol. 2022;12:841833. PMC8931299, F1
Pathway figure: Novel Highlight in Malarial Drug Discovery: Aspartate Transcarbamoylase
